HSD11B2 and CYP27A1 generate oxysterols that activate SMO (Human).
GO-CAM causal activity model. Organism: Homo sapiens.

Activities:
1. 7-beta-hydroxysteroid dehydrogenase (NADP+) activity, enabled by HSD11B2 [sequence similarity: GO_REF:0000024]
   7beta-hydroxycholesterol => 7-ketocholesterol [GO_REF:0000024]
   part of: positive regulation of smoothened signaling pathway [GO_REF:0000024]
2. oxidoreductase activity, acting on paired donors, with incorporation or reduction of molecular oxygen, another compound as one donor, and incorporation of one atom of oxygen, enabled by CYP27A1 [direct assay: PMID 21411718]
   7-ketocholesterol => oxysterol [PMID 21411718]
   part of: positive regulation of smoothened signaling pathway [GO_REF:0000024]
3. G protein-coupled receptor activity, enabled by SMO [direct assay: PMID 31168089]
   input: GNAI1 [PMID 31168089]; oxysterol [GO_REF:0000024]
   occurs in: non-motile cilium membrane [PMID 22072986]
   part of: smoothened signaling pathway [PMID 31168089]

Gene products: CYP27A1, GNAI1, HSD11B2, SMO